PPAT (Homo sapiens): relations recorded in Comparative Toxicogenomics Database
This database curates links between chemicals and genes. Its gene-to-gene pairs are inferred by rule, often only because both genes are linked to the same chemical, so the cited papers may not show a direct effect.

PPAT has its expression controlled by PPARA [PMID 19710929].
PPAT has its state changed by OGA.
PPAT is affected by 17beta-estradiol [PMID 31614463]; 2,3,7,8-tetrachlorodibenzodioxine [PMID 20106945, 21632981, 23152189, 33387578]; 2-methylcholine [PMID 21179406]; Arsenic [PMID 21291286]; Arsenic Trioxide [PMID 22521957]; Dasatinib; Enterolactone [PMID 19167446]; N(alpha)-methyl-L-tryptophan [PMID 31054353]; Selenium [PMID 19244175]; Vitamin E [PMID 19244175]; all-trans-retinoic acid [PMID 15498508, 33167477]; alpha phellandrene [PMID 25075043]; aristolochic acid A [PMID 33212167]; benzo[a]pyrene diol epoxide I [PMID 26238291]; bis(2-chloroethyl) sulfide [PMID 25102026]; bisphenol A [PMID 37567409]; carbamazepine [PMID 25979313]; cobalt dichloride [PMID 19320972]; coumestrol [PMID 19167446]; dexamethasone [PMID 12782123]; dioxygen [PMID 26516004]; enzyme inhibitor [PMID 23301498]; ethyl methanesulfonate [PMID 23649840]; ivermectin [PMID 32959892]; methyl methanesulfonate [PMID 23649840].
PPAT is affected by paracetamol [PMID 17585979, 26690555, 33387578]; pinosylvin [PMID 23333577]; pirinixic acid [PMID 19710929]; ribonucleotide; silicon dioxide [PMID 25895662]; tamibarotene [PMID 15498508]; valproic acid [PMID 29154799].